Organism: Homo sapiens
Source: DIANA-TarBase

Experimentally supported targets (63):
- MIB1 (MIB E3 ubiquitin protein ligase 1)
- PEA15 (proliferation and apoptosis adaptor protein 15)
- MAP7D1 (MAP7 domain containing 1)
- ZNF595 (zinc finger protein 595)
- REV3L (REV3 like, DNA directed polymerase zeta catalytic subunit)
- CDC42EP3 (CDC42 effector protein 3)
- JMJD1C (jumonji domain containing 1C)
- PDE4D (phosphodiesterase 4D)
- TMPO (thymopoietin)
- C11orf68 (chromosome 11 open reading frame 68)
- ANLN (anillin, actin binding protein)
- RGMB (repulsive guidance molecule BMP co-receptor b)
- NFE2L2 (NFE2 like bZIP transcription factor 2)
- TOP2B (DNA topoisomerase II beta)
- MGLL (monoglyceride lipase)
- NUP153 (nucleoporin 153)
- BCL7A (BAF chromatin remodeling complex subunit BCL7A)
- LTBP1 (latent transforming growth factor beta binding protein 1)
- OAZ1 (ornithine decarboxylase antizyme 1)
- TPX2 (TPX2 microtubule nucleation factor)
- HSPA4 (heat shock protein family A (Hsp70) member 4)
- DDX5 (DEAD-box helicase 5)
- NUCKS1 (nuclear casein kinase and cyclin dependent kinase substrate 1)
- SEC31A (SEC31 homolog A, COPII component)
- MAP1B (microtubule associated protein 1B)
- BTG1 (BTG anti-proliferation factor 1)
- CAPRIN1 (cell cycle associated protein 1)
- CD2AP (CD2 associated protein)
- ERCC3 (ERCC excision repair 3, TFIIH core complex helicase subunit)
- NDUFA10 (NADH:ubiquinone oxidoreductase subunit A10)
- SARS1 (seryl-tRNA synthetase 1)
- MBD6 (methyl-CpG binding domain protein 6)
- HNRNPK (heterogeneous nuclear ribonucleoprotein K)
- EIF5 (eukaryotic translation initiation factor 5)
- HERC1 (HECT and RLD domain containing E3 ubiquitin protein ligase family member 1)
- CALM3 (calmodulin 3)
- DCBLD2 (discoidin, CUB and LCCL domain containing 2)
- OTUD1 (OTU deubiquitinase 1)
- PTTG1IP (PTTG1 interacting protein)
- PRNP (prion protein (Kanno blood group))
- RIOK2 (RIO kinase 2)
- NAV3 (neuron navigator 3)
- FBN2 (fibrillin 2)
- NCBP1 (nuclear cap binding protein subunit 1)
- TMEM200A (transmembrane protein 200A)
- LITAF (lipopolysaccharide induced TNF factor)
- CANX (calnexin)
- SNX5 (sorting nexin 5)
- SPECC1L (sperm antigen with calponin homology and coiled-coil domains 1 like)
- MYOF (myoferlin)
- USP34 (ubiquitin specific peptidase 34)
- NR4A3 (nuclear receptor subfamily 4 group A member 3)
- EIF4G2 (eukaryotic translation initiation factor 4 gamma 2)
- SLC38A2 (solute carrier family 38 member 2)
- MAPKAPK2 (MAPK activated protein kinase 2)
- CCNA2 (cyclin A2)
- KPNA2 (karyopherin subunit alpha 2)
- MAPRE1 (microtubule associated protein RP/EB family member 1)
- LRRC59 (leucine rich repeat containing 59)
- METRNL (meteorin like, glial cell differentiation regulator)
- FNDC3B (fibronectin type III domain containing 3B)
- TTYH3 (tweety family member 3)
- ADAM10 (ADAM metallopeptidase domain 10)

microRNA: hsa-miR-557
